L-phenylalanine biosynthesis in Neisseria gonorrhoeae (strain ATCC 700825 / FA 1090)

Class: Amino-acid biosynthesis

Sub-pathway: phenylpyruvate from prephenate
Step 1 of 1: Bifunctional chorismate mutase/prephenate dehydratase, gene pheA (NGO_1510), UniProt Q9ZHY3, EC 5.4.99.5, 4.2.1.51
  chorismate = prephenate [RHEA:13897]
  prephenate + H(+) = 3-phenylpyruvate + CO2 + H2O [RHEA:21648]
  Location: Cytoplasm
  Evidence for the pathway: by similarity
